Transcription factor: ZNF148 (zinc finger protein 148)
Species: Homo sapiens
Database: OmniPath curated transcription factor targets

Targets, with the resources that list them (11):
- ADORA2A (adenosine A2a receptor): CollecTRI, DoRothEA, NTNU.Curated, TRRUST; PMID 20666933
- CDKN2A (cyclin dependent kinase inhibitor 2A): CollecTRI, DoRothEA, ExTRI, NTNU.Curated, TRRUST; PMID 19583777, 20230874
- CXCL5 (C-X-C motif chemokine ligand 5): CollecTRI, CytReg, DoRothEA, DoRothEA-A, ExTRI, HTRI, HTRIdb, TRRUST; PMID 11559712
- GAST (gastrin): CollecTRI, DoRothEA, ExTRI, TRRUST; PMID 10448078, 15613302, 8943318, 9144414, 9268691
- IRS2 (insulin receptor substrate 2): CollecTRI, DoRothEA, DoRothEA-A, ExTRI, HTRI, HTRIdb, TRRUST; PMID 19875459
- ITGAM (integrin subunit alpha M): CollecTRI, ExTRI, GEREDB, PAZAR, TFactS; PMID 12393719
- MMP3 (matrix metallopeptidase 3): CollecTRI, DoRothEA, DoRothEA-A, ExTRI, HTRI, HTRIdb, TRRUST; PMID 15003528, 19275880
- ODC1 (ornithine decarboxylase 1): CollecTRI, DoRothEA, ExTRI, TRRUST; PMID 10448078, 9685330
- RNLS (renalase, FAD dependent amine oxidase): CollecTRI, DoRothEA, DoRothEA-A, IntAct, ORegAnno; PMID 25295465
- SOX18 (SRY-box transcription factor 18): CollecTRI, DoRothEA, ExTRI, NTNU.Curated, SIGNOR, TRRUST; PMID 18496767
- VIM (vimentin): CollecTRI, DoRothEA, ExTRI, PAZAR, TRRUST; PMID 10777586, 12771217, 14712222, 17663720, 20230874
